# Apon, apolipoprotein N (Macaca mulatta)

Lipid-related gene in the LIPID MAPS Proteome Database (LMP013248). Gene ID 304603. UniProt Q5M890.

Synonyms: RGD1311384;
Alternate names: apolipoprotein N;
Map Location: 7q11
Domains: Apolipoprotein F